Map3k4: innate immunity interactions
Curated in InnateDB. Organism: Mus musculus.

GSK3B interacts with Map3k4 (physical association). anti tag coimmunoprecipitation, fibroblast, kidney cell line, PMID 17726008
Map3k4 interacts with Gsk3b (physical association). coimmunoprecipitation, stem cell, trophoblast, PMID 17726008
Map3k4 physically interacts with Cdc42 (physical interaction). gst pull down, fibroblast, kidney, PMID 9305638
Map3k4 physically interacts with Map2k4 (physical interaction). gst pull down, forebrain, PMID 17145501
Map3k4 physically interacts with Rac1 (physical interaction). gst pull down, fibroblast, kidney, PMID 9305638
RIPK2 interacts with Map3k4 (physical association). anti tag coimmunoprecipitation, epithelial cell, embryonic kidney cell line, PMID 18775659
Rhod physically interacts with Map3k4 (physical interaction). gst pull down, fibroblast, kidney, PMID 9305638